ZBED5: innate immunity interactions
Curated in InnateDB. Organism: Homo sapiens.

ZBED5 interacts with POLR2F (transcriptional regulation; ZBED5 dna). chromatin immunoprecipitation assay, lymphocyte, Burkitt lymphoma cell line, PMID 23994473